Pathway figure: Binding of Gamma-Glutamyl Transferase to TLR4 Signalling Allows Tissue Factor Activation in Monocytes
Paper: Binding of Gamma-Glutamyl Transferase to TLR4 Signalling Allows Tissue Factor Activation in Monocytes. Chiara Sanguinetti, et al. Int J Mol Sci. 2022 Oct;23(20):12207. PMC9603380, F12
Automatic matches of the figure's words to Homo sapiens gene names (unchecked): IRAK1, IRAK4, MYD88, TRAF6, TIRAP, TLR4, TF

Caption: The NF-κB activation pathway via TLR4 and the mode of action of pharmacological probes formulated to block TLR4 receptor in different signaling steps. TLR4 activation by ligands (LPS or hrGGT) triggers the TLR4 signaling cascade that activates NF-κB, allowing it to translocate to the nucleus and activate TF gene transcription. Inhibitors are shown in red: LPS-Rs is an extracellular TLR4 antagonist, CLI-095 is an intracellular TLR4 signaling inhibitor, and BAY-11-7082 is a specific NF-κB inhibitor. The figure was created through the website “biorender.com”.
